Ammonium Chloride
Homo sapiens, Comparative Toxicogenomics Database, MeSH D000643

Ammonium Chloride results in increased expression of protein:
- EPAS1, MAP1LC3B (PMID 35504338)
- MEF2D, SNCA (PMID 23984410)
- BECN1 (PMID 38101597)
- RBPJ (PMID 22302987)
- SQSTM1 (PMID 21778691)

Ammonium Chloride results in increased expression of mRNA:
- HMOX1, NFE2L2 (PMID 27867098)

Ammonium Chloride results in decreased expression of protein:
- MTERF3 (PMID 35904214)
- SQSTM1 (PMID 29908302)

Ammonium Chloride results in decreased degradation of protein alternative form:
- MAP1LC3A (PMID 21742779)

Ammonium Chloride results in increased lipidation of protein:
- MAP1LC3B (PMID 31927068)

Ammonium Chloride results in increased metabolism of protein:
- MAP1LC3B (PMID 29908302)

Ammonium Chloride results in decreased expression of mRNA:
- MEF2D (PMID 23984410)

Interactions in context:
- [Ammonium Chloride results in increased abundance of Ammonia] which results in increased expression of ACTA2 protein (PMID 38703806)
- arsenite promotes the reaction [[Ammonium Chloride results in increased abundance of Ammonia] which results in increased expression of ACTA2 protein] (PMID 38703806)
- Ammonium Chloride inhibits the reaction [ANGPTL8 protein results in decreased expression of SQSTM1 protein] (PMID 24262987)
- Ammonium Chloride inhibits the reaction [CLU protein results in increased degradation of ATP7B protein modified form] (PMID 21242307)
- Ammonium Chloride inhibits the reaction [[Dexamethasone co-treated with ascorbate-2-phosphate co-treated with beta-glycerophosphoric acid] results in increased expression of BGLAP mRNA] (PMID 23111315)
- Ammonium Chloride inhibits the reaction [pterostilbene inhibits the reaction [Ethanol results in increased expression of CCN1 protein]] (PMID 34405320)
- [Ammonium Chloride results in increased abundance of Ammonia] which results in increased expression of COL1A1 protein (PMID 38703806)
- arsenite promotes the reaction [[Ammonium Chloride results in increased abundance of Ammonia] which results in increased expression of COL1A1 protein] (PMID 38703806)
- [Ammonium Chloride results in increased abundance of Ammonia] which results in increased expression of COL3A1 protein (PMID 38703806)
- arsenite promotes the reaction [[Ammonium Chloride results in increased abundance of Ammonia] which results in increased expression of COL3A1 protein] (PMID 38703806)
- [Ammonium Chloride results in increased abundance of Ammonia] which results in increased expression of CPS1 protein (PMID 38703806)
- arsenite promotes the reaction [[Ammonium Chloride results in increased abundance of Ammonia] which results in increased expression of CPS1 protein] (PMID 38703806)
- Ammonium Chloride inhibits the reaction [GW 4064 results in decreased expression of CTNNB1 protein] (PMID 38216027)
- Ammonium Chloride inhibits the reaction [GW 4064 results in decreased expression of CTSB protein] (PMID 38216027)
- Ammonium Chloride inhibits the reaction [SSB protein results in increased expression of CXCL8 mRNA] (PMID 25915936)
- Ammonium Chloride inhibits the reaction [SSB protein results in increased secretion of CXCL8 protein] (PMID 25915936)
- Formaldehyde inhibits the reaction [Ammonium Chloride results in increased expression of EPAS1 protein] (PMID 35504338)
- Ammonium Chloride inhibits the reaction [Formaldehyde results in decreased expression of HIF1A protein] (PMID 35504338)
- Acetylcysteine inhibits the reaction [Ammonium Chloride results in increased expression of HMOX1 protein] (PMID 27867098)
- Ammonium Chloride results in increased expression of and results in increased activity of HMOX1 protein (PMID 27867098)
- Dactinomycin inhibits the reaction [Ammonium Chloride results in increased expression of HMOX1 protein] (PMID 27867098)
- NFE2L2 protein affects the reaction [Ammonium Chloride results in increased expression of HMOX1 mRNA] (PMID 27867098)
- Rotenone inhibits the reaction [Ammonium Chloride results in increased expression of HMOX1 protein] (PMID 27867098)
- Ammonium Chloride inhibits the reaction [desloratadine results in increased degradation of HPCAL1 protein] (PMID 36617552)
- Ammonium Chloride inhibits the reaction [Uric Acid results in increased secretion of IL1B protein] (PMID 21051542)
- Ammonium Chloride inhibits the reaction [cordycepin results in decreased expression of ITGB1 protein] (PMID 28068557)
- bafilomycin A1 affects the reaction [Ammonium Chloride results in increased metabolism of MAP1LC3B protein] (PMID 29908302)
- NR1I2 protein affects the reaction [Ammonium Chloride results in increased metabolism of MAP1LC3B protein] (PMID 29908302)
- Ammonium Chloride inhibits the reaction [GW 4064 results in decreased expression of MMP2 protein] (PMID 38216027)
- Ammonium Chloride inhibits the reaction [1-Methyl-4-phenylpyridinium results in decreased expression of MTERF3 protein] (PMID 35904214)
- Ammonium Chloride inhibits the reaction [Cycloheximide results in decreased expression of MTERF3 protein] (PMID 35904214)
- [Ammonium Chloride co-treated with nicotinic acid adenine dinucleotide co-treated with Adenosine Triphosphate] results in increased activity of NADSYN1 protein (PMID 12547821)
- [NADSYN1 protein co-treated with Ammonium Chloride co-treated with nicotinic acid adenine dinucleotide co-treated with Adenosine Triphosphate] results in increased chemical synthesis of NAD (PMID 12547821)
- Acetylcysteine inhibits the reaction [Ammonium Chloride results in increased activity of NFE2L2 protein] (PMID 27867098)
- Ammonium Chloride results in increased expression of and results in increased activity of NFE2L2 protein (PMID 27867098)
- Ammonium Chloride inhibits the reaction [Bortezomib results in increased degradation of NFKBIA protein] (PMID 24085292)
- NR1I2 protein affects the reaction [Ammonium Chloride affects the expression of and affects the phosphorylation of PRKAB1 protein] (PMID 29908302)
- NR1I2 protein affects the reaction [Ammonium Chloride affects the expression of and affects the phosphorylation of TP53 protein] (PMID 29908302)
- NR1I2 protein affects the reaction [Ammonium Chloride results in decreased expression of SQSTM1 protein] (PMID 29908302)
- [NR1I2 protein affects the susceptibility to Ammonium Chloride] which affects the expression of PRKAB1 protein (PMID 29908302)
- Ammonium Chloride affects the expression of and affects the phosphorylation of PRKAB1 protein (PMID 29908302)
- [PSEN1 protein affects the susceptibility to Ammonium Chloride] affects the reaction [Cycloheximide results in decreased expression of RBPJ protein] (PMID 22302987)
- Ammonium Chloride inhibits the reaction [cordycepin results in decreased expression of PTK2 protein] (PMID 28068557)
- Ammonium Chloride inhibits the reaction [cordycepin results in decreased expression of PXN protein] (PMID 28068557)
- Cycloheximide inhibits the reaction [Ammonium Chloride results in increased expression of RBPJ protein] (PMID 22302987)
- Ammonium Chloride inhibits the reaction [[Dexamethasone co-treated with ascorbate-2-phosphate co-treated with beta-glycerophosphoric acid] results in increased expression of RUNX2 mRNA] (PMID 23111315)
- Ammonium Chloride inhibits the reaction [Zinc results in increased degradation of SLC39A4 protein] (PMID 17202136)
- 2,2',4,4'-tetrabromodiphenyl ether inhibits the reaction [Ammonium Chloride results in increased expression of SQSTM1 protein] (PMID 38101597)
- [Ammonium Chloride co-treated with pentabrominated diphenyl ether 100] results in increased expression of SQSTM1 protein (PMID 27234317)
- Ammonium Chloride inhibits the reaction [[THRA protein co-treated with Triiodothyronine] results in decreased expression of SQSTM1 protein] (PMID 24262987)
- [Resveratrol co-treated with Ammonium Chloride] results in increased expression of SQSTM1 protein (PMID 21778691)
- Ammonium Chloride affects the expression of and affects the phosphorylation of TP53 protein (PMID 29908302)
- [Ammonium Chloride results in increased abundance of Ammonia] which results in increased expression of VIM protein (PMID 38703806)
- arsenite promotes the reaction [[Ammonium Chloride results in increased abundance of Ammonia] which results in increased expression of VIM protein] (PMID 38703806)

Effects on cell and tissue processes:
- Ammonium Chloride inhibits the reaction [[Dexamethasone co-treated with ascorbate-2-phosphate co-treated with beta-glycerophosphoric acid] results in increased alkaline phosphatase activity], in Dental Pulp, Mesenchymal Stem Cells, Cells, Cultured (PMID 23111315)
- Ammonium Chloride inhibits the reaction [[[Dexamethasone co-treated with ascorbate-2-phosphate co-treated with beta-glycerophosphoric acid] results in increased osteoblast differentiation] which results in increased alkaline phosphatase activity], in Dental Pulp, Mesenchymal Stem Cells, Cells, Cultured (PMID 23111315)
- Ammonium Chloride inhibits the reaction [kaempferol inhibits the reaction [Rotenone results in increased apoptotic process]], in Neurons, Cell Line, Tumor (PMID 20594614)
- Ammonium Chloride inhibits the reaction [[THRA protein co-treated with Triiodothyronine] results in increased autophagosome assembly], in Hep G2 Cells (PMID 24262987)
- Ammonium Chloride inhibits the reaction [bisphenol A results in increased autophagy], in Spleen, B-Lymphocytes, Cell Line (PMID 37257343)
- Ammonium Chloride inhibits the reaction [[THRA protein co-treated with Triiodothyronine] results in increased autophagy], in Hep G2 Cells (PMID 24262987)
- Ammonium Chloride results in increased autophagy, in Liver, Cell Line (PMID 29908302)
- Ammonium Chloride results in increased autophagy, in Liver, Cell Line, Tumor (PMID 29908302)
- Ammonium Chloride results in decreased benzoate transport, in Caco-2 Cells (PMID 8140053)
- [Ammonium Chloride results in decreased benzoate transport] which results in decreased uptake of Benzoic Acid, in Caco-2 Cells (PMID 8140053)
- Ammonium Chloride inhibits the reaction [[TNF protein co-treated with Cycloheximide] results in decreased cell growth], in Human Umbilical Vein Endothelial Cells (PMID 27867098)
- Carbon Monoxide inhibits the reaction [HMOX1 protein affects the reaction [Ammonium Chloride inhibits the reaction [[TNF protein co-treated with Cycloheximide] results in decreased cell growth]]], in Human Umbilical Vein Endothelial Cells (PMID 27867098)
- HMOX1 protein affects the reaction [Ammonium Chloride inhibits the reaction [[TNF protein co-treated with Cycloheximide] results in decreased cell growth]], in Human Umbilical Vein Endothelial Cells (PMID 27867098)
- 2,2',4,4'-tetrabromodiphenyl ether inhibits the reaction [Ammonium Chloride results in decreased cellular metabolic process], in Hepatocytes, Cell Line, Tumor, Spheroids, Cellular (PMID 38101597)
- Ammonium Chloride promotes the reaction [bisphenol A results in decreased cellular metabolic process], in Spleen, B-Lymphocytes, Cell Line (PMID 37257343)
- Ammonium Chloride results in decreased cellular metabolic process, in Hepatocytes, Cell Line, Tumor, Spheroids, Cellular (PMID 38101597)
- Ammonium Chloride inhibits the reaction [[THRA protein co-treated with Triiodothyronine] results in increased fatty acid oxidation], in Hep G2 Cells (PMID 24262987)
- Ammonium Chloride promotes the reaction [Nanotubes, Carbon analog results in increased lipid droplet formation], in Hep G2 Cells (PMID 30138652)
- Ammonium Chloride promotes the reaction [Nanotubes, Carbon results in increased lipid droplet formation], in Hep G2 Cells (PMID 30138652)
- Ammonium Chloride promotes the reaction [Oleic Acid promotes the reaction [[THRA protein co-treated with Triiodothyronine] results in increased lipid droplet formation]], in Hep G2 Cells (PMID 24262987)
- Ammonium Chloride promotes the reaction [[THRA protein co-treated with Triiodothyronine] results in increased lipid droplet formation], in Hep G2 Cells (PMID 24262987)
- [Ammonium Chloride results in increased abundance of Ammonia] which results in increased myofibroblast contraction, in Fetus, Lung, Cell Line (PMID 38703806)
- arsenite promotes the reaction [[Ammonium Chloride results in increased abundance of Ammonia] which results in increased myofibroblast contraction], in Fetus, Lung, Cell Line (PMID 38703806)
- Ammonium Chloride inhibits the reaction [cordycepin results in increased negative regulation of cell migration], in Brain, Tumor Cells, Cultured (PMID 28068557)
- Ammonium Chloride inhibits the reaction [[Dexamethasone co-treated with ascorbate-2-phosphate co-treated with beta-glycerophosphoric acid] results in increased osteoblast differentiation], in Dental Pulp, Mesenchymal Stem Cells, Cells, Cultured (PMID 23111315)
- Ammonium Chloride results in increased positive regulation of autophagosome assembly, in Neural Stem Cells, Cell Line, Tumor (PMID 31927068)
- Ammonium Chloride results in increased positive regulation of autophagosome maturation, in Liver, Cell Line, Tumor (PMID 29908302)
- NR1I2 protein affects the reaction [Ammonium Chloride results in increased positive regulation of autophagosome maturation], in Liver, Cell Line, Tumor (PMID 29908302)
- Ammonium Chloride promotes the reaction [[benzyloxycarbonylleucyl-leucyl-leucine aldehyde co-treated with Arsenic Trioxide] results in increased positive regulation of autophagy], in Lymphocytes, Cell Line, Tumor (PMID 25446377)
- Ammonium Chloride promotes the reaction [benzyloxycarbonylleucyl-leucyl-leucine aldehyde results in increased positive regulation of autophagy], in Lymphocytes, Cell Line, Tumor (PMID 25446377)
- Ammonium Chloride promotes the reaction [Sirolimus results in increased positive regulation of autophagy], in Lymphocytes, Cell Line, Tumor (PMID 25446377)
- Ammonium Chloride inhibits the reaction [bisphenol A results in increased protein lipidation], in Spleen, B-Lymphocytes, Cell Line (PMID 37257343)
- Ammonium Chloride promotes the reaction [ANGPTL8 protein results in increased protein lipidation], in Liver, Cell Line, Tumor (PMID 24262987)
- Ammonium Chloride promotes the reaction [lamellarin D results in increased protein lipidation], in HeLa Cells (PMID 34560126)
- Ammonium Chloride promotes the reaction [[THRA protein co-treated with Triiodothyronine] results in increased protein lipidation], in Hep G2 Cells (PMID 24262987)
- Ammonium Chloride results in increased protein lipidation, in HeLa Cells (PMID 34560126)
- Acetylcysteine inhibits the reaction [Ammonium Chloride results in increased reactive oxygen species biosynthetic process], in Human Umbilical Vein Endothelial Cells (PMID 27867098)
- Ammonium Chloride results in increased reactive oxygen species biosynthetic process, in Human Umbilical Vein Endothelial Cells (PMID 27867098)
- Rotenone inhibits the reaction [Ammonium Chloride results in increased reactive oxygen species biosynthetic process], in Human Umbilical Vein Endothelial Cells (PMID 27867098)
- 2,2',4,4'-tetrabromodiphenyl ether affects the reaction [Ammonium Chloride affects regulation of mitochondrial membrane potential], in Hepatocytes, Cell Line, Tumor, Spheroids, Cellular, Mitochondria (PMID 38101597)
- Ammonium Chloride affects regulation of mitochondrial membrane potential, in Hepatocytes, Cell Line, Tumor, Spheroids, Cellular, Mitochondria (PMID 38101597)
- Ammonium Chloride affects urea metabolic process, in Hepatocytes, Cells, Cultured (PMID 32017919)
- [Ammonium Chloride affects urea metabolic process] which results in increased secretion of Urea, in Hepatocytes, Cells, Cultured, Extracellular Fluid (PMID 32017919)
- Ammonium Chloride results in increased urea metabolic process, in Hepatocytes, Cells, Cultured (PMID 22524704)
- [Ammonium Chloride results in increased urea metabolic process] which results in increased chemical synthesis of Urea, in Hepatocytes, Cells, Cultured (PMID 22524704)
- H3B-120 inhibits the reaction [[Ammonium Chloride affects urea metabolic process] which results in increased secretion of Urea], in Hepatocytes, Cells, Cultured, Extracellular Fluid (PMID 32017919)
- Ornithine promotes the reaction [[Ammonium Chloride affects urea metabolic process] which results in increased secretion of Urea], in Hepatocytes, Cells, Cultured, Extracellular Fluid (PMID 32017919)
- 4-(4-guanidinobenzoyloxy)phenylacetic acid affects the reaction [TMPRSS2 protein inhibits the reaction [Ammonium Chloride results in decreased viral entry into host cell]], in Kidney, Cell Line (PMID 33676899)
- camostat inhibits the reaction [TMPRSS11D protein inhibits the reaction [Ammonium Chloride results in decreased viral entry into host cell]], in Kidney, Cell Line (PMID 33676899)
- camostat inhibits the reaction [TMPRSS11E protein inhibits the reaction [Ammonium Chloride results in decreased viral entry into host cell]], in Kidney, Cell Line (PMID 33676899)
- camostat inhibits the reaction [TMPRSS11F protein inhibits the reaction [Ammonium Chloride results in decreased viral entry into host cell]], in Kidney, Cell Line (PMID 33676899)
- camostat inhibits the reaction [TMPRSS13 protein inhibits the reaction [Ammonium Chloride results in decreased viral entry into host cell]], in Kidney, Cell Line (PMID 33676899)
- camostat inhibits the reaction [TMPRSS2 protein inhibits the reaction [Ammonium Chloride results in decreased viral entry into host cell]], in Kidney, Cell Line (PMID 33676899)
- camostat metabolite affects the reaction [TMPRSS2 protein inhibits the reaction [Ammonium Chloride results in decreased viral entry into host cell]], in Kidney, Cell Line (PMID 33676899)
- TMPRSS11D protein inhibits the reaction [Ammonium Chloride results in decreased viral entry into host cell], in Kidney, Cell Line (PMID 33676899)
- TMPRSS11E protein inhibits the reaction [Ammonium Chloride results in decreased viral entry into host cell], in Kidney, Cell Line (PMID 33676899)
- TMPRSS11F protein inhibits the reaction [Ammonium Chloride results in decreased viral entry into host cell], in Kidney, Cell Line (PMID 33676899)
- TMPRSS13 protein inhibits the reaction [Ammonium Chloride results in decreased viral entry into host cell], in Kidney, Cell Line (PMID 33676899)
- TMPRSS2 protein inhibits the reaction [Ammonium Chloride results in decreased viral entry into host cell], in Kidney, Cell Line (PMID 33676899)
